Inhibition of cGAS-STING signaling following DeISGylation of CGAS by USP18 (Human).
Organism: Homo sapiens
Type: Gene Ontology causal activity model

Activities:
1. signaling adaptor activity, enabled by STING1 [direct assay: PMID 25636800]
   input: IRF3 [PMID 25636800]; TBK1 [PMID 25636800]
   occurs in: endoplasmic reticulum-Golgi intermediate compartment membrane [PMID 32690950]
   part of: cGAS/STING signaling pathway (part of antiviral innate immune response) [PMID 25636800]
   small-molecule activator (+): 2'-3'-cGAMP(2-)
2. double-stranded DNA binding, enabled by CGAS [direct assay: PMID 32911482, PMID 32912999]
   occurs in: cytosol [PMID 31544964]
   part of: cGAS/STING signaling pathway (part of antiviral innate immune response) [PMID 32911482, PMID 32912999]
   directly positively regulates (+) step 4 (CGAS molecular condensate scaffold activity) [direct assay: PMID 32911482, PMID 32912999]
3. ISG15-specific peptidase activity, enabled by USP18 [direct assay: PMID 38421872]
   input: CGAS [PMID 38421872]
   part of: negative regulation of cGAS/STING signaling pathway [PMID 38421872]
   directly negatively regulates (-) step 4 (CGAS molecular condensate scaffold activity) [direct assay: PMID 38421872]
4. molecular condensate scaffold activity, enabled by CGAS [direct assay: PMID 32911482, PMID 32912999]
   occurs in: cytosol [PMID 31544964]
   part of: cGAS/STING signaling pathway (part of antiviral innate immune response) [PMID 32911482, PMID 32912999]
   directly positively regulates (+) step 5 (CGAS 2',3'-cyclic GMP-AMP synthase activity) [direct assay: PMID 30842659, PMID 30842662]
5. 2',3'-cyclic GMP-AMP synthase activity, enabled by CGAS [direct assay: PMID 32911482, PMID 32912999]
   occurs in: cytosol [PMID 31544964]
   output: 2'-3'-cGAMP(2-) [PMID 32911482]
   part of: cGAS/STING signaling pathway (part of antiviral innate immune response) [PMID 32911482, PMID 32912999]

Gene products: CGAS, IRF3, STING1, TBK1, USP18